Efnb2 (MGI:MGI:105097)
Organism: Mus musculus
Type: Gene Ontology causal activity model

Annotated activities:
- Efnb2 acts causally upstream of or within T cell costimulation [direct assay: PMID 15599401]
- Efnb2 acts causally upstream of or within nephric duct morphogenesis (results in morphogenesis of nephric duct) [mutant phenotype: PMID 25139858]
- Efnb2 acts causally upstream of or within venous blood vessel morphogenesis [mutant phenotype: PMID 18952909]
- Efnb2 acts causally upstream of or within negative regulation of keratinocyte proliferation [mutant phenotype: PMID 19571816]
- Efnb2 acts causally upstream of or within positive regulation of aorta morphogenesis [mutant phenotype: PMID 18952909]
- Efnb2 acts causally upstream of or within animal organ morphogenesis [mutant phenotype: PMID 15223334]
- Efnb2 acts causally upstream of or within blood vessel morphogenesis [mutant phenotype: PMID 19571816]
- Efnb2 acts causally upstream of or within lymph vessel development (results in development of lymphatic vessel) [mutant phenotype: PMID 15687262]
- Efnb2 has signaling receptor binding; input Ephb2 [physical interaction: PMID 11780069]
Other statements:
- Efnb2 (located in plasma membrane) [direct assay: PMID 15223334]